Ortholog: guanidinobutyrase / D-arginase
KEGG ortholog K25365
Symbol: gbh
EC: 3.5.3.7, 3.5.3.10

[Reactions catalysed]
- D-Arginine + H2O <=> D-Ornithine + Urea (R02458)

[Pathways]
- Arginine and proline metabolism (map00330)
- D-Amino acid metabolism (map00470)
- Metabolic pathways (map01100)

[Functional classification]
- Enzymes > 3. Hydrolases > 3.5  Acting on carbon-nitrogen bonds, other than peptide bonds > 3.5.3  In linear amidines > 3.5.3.7  guanidinobutyrase
- Enzymes > 3. Hydrolases > 3.5  Acting on carbon-nitrogen bonds, other than peptide bonds > 3.5.3  In linear amidines > 3.5.3.10  D-arginase

[Genes in model organisms]
- Schizosaccharomyces pombe (fission yeast): SPOM_SPBC8E4.03, SPOM_SPAC11D3.09, SPOM_SPAPB24D3.03

[Cross-references]
- COG: COG0010
- GO: 0047971 0047817

[References]
- Arakawa N et al. D-arginase of Arthrobacter sp. KUJ 8602: characterization and its identity with Zn(2+)-guanidinobutyrase. J Biochem 133:33-42 (2003) doi:10.1093/jb/mvg016
